GPR119 (Homo sapiens): relations recorded in Comparative Toxicogenomics Database
Gene-to-gene relations here were derived automatically, often by joining two papers through a shared chemical. They need not mean that one gene acts on the other.

GPR119 has its state changed by ABCC1 [PMID 12018890, 23052202, 26598702]; AQP9 [PMID 15336539, 16968895, 19100828, 23563754, 25953102, 26598702]; CSF3 [PMID 22940758, 26598702]; SLC2A1 [PMID 17064664, 26598702].
GPR119 is affected by Arsenic Trioxide [PMID 26598702]; CGP 52608 [PMID 28238834]; aflatoxin B1 [PMID 27153756]; benzo[a]pyrene [PMID 27901495]; cadmium atom [PMID 24376830]; endocannabinoid [PMID 30102254]; oleoyl ethanolamide; quinoxaline derivative.
GPR119 is in a complex with RORA.